MNXR154239: Acyl CoA dehydrogenase Phenylpropionyl CoA

Reaction: Cinnamoyl CoA + FADH2 = 3 Phenyl propionyl CoA Phe C30 CoA + FAD
Not balanced or not checked.
Compounds:
- Cinnamoyl CoA (MNXM1092710; biggM:cinmcoa)
- FADH2 (MNXM1105762; chebi:58307), C27H33N9O15P2, charge -2, SMILES CC1=CC2=C(C=C1C)N(C[C@H](O)[C@H](O)[C@H](O)COP(=O)([O-])OP(=O)([O-])OC[C@H]1O[C@@H](N3C=NC4=C3N=CN=C4N)[C@H](O)[C@@H]1O)C1=C(N2)C(=O)NC(=O)N1
- 3 Phenyl propionyl CoA Phe C30 CoA (MNXM1093998; biggM:phppcoa)
- FAD (MNXM1364149; chebi:57692), C27H33N9O15P2, charge 0, SMILES CC1=CC2=C(C=C1C)N(C[C@H](O)[C@H](O)[C@H](O)COP(=O)(O)OP(=O)(O)OC[C@H]1O[C@@H](N3C=NC4=C3N=CN=C4N)[C@H](O)[C@@H]1O)C1=NC(=O)NC(=O)C1=N2

The same reaction in each source database:
- BiGG ACOAD19f (Acyl CoA dehydrogenase Phenylpropionyl CoA): Flavin adenine dinucleotide reduced + Cinnamoyl CoA = Flavin adenine dinucleotide oxidized + 3 Phenyl propionyl CoA Phe C30 CoA
